Pathway: L-tryptophan biosynthesis
Organism: Variovorax paradoxus (strain S110)

Class: Amino-acid biosynthesis

Sub-pathway: L-tryptophan from chorismate
Step 4 of 5: Indole-3-glycerol phosphate synthase, gene trpC (Vapar_0579), UniProt C5CKE4, EC 4.1.1.48
  1-(2-carboxyphenylamino)-1-deoxy-D-ribulose 5-phosphate + H(+) = (1S,2R)-1-C-(indol-3-yl)glycerol 3-phosphate + CO2 + H2O [RHEA:23476]
  Evidence for the pathway: by sequence model
